Plasma protease C1 inhibitor (SERPING1, UniProt P05155)

Organism: Homo sapiens

Function
Activation of the C1 complex is under control of the C1-inhibitor. It forms a proteolytically inactive stoichiometric complex with the C1r or C1s proteases. May play a potentially crucial role in regulating important physiological pathways including complement activation, blood coagulation, fibrinolysis and the generation of kinins. Very efficient inhibitor of FXIIa. Inhibits chymotrypsin and kallikrein.

Regulation
Plasma protease C1 inhibitor inhibits (-) MBL2,MASP1,MASP2 complex
Plasma protease C1 inhibitor activates (+) C1q Complex